Organism: Oceanospirillales/Alteromonadales
Source: RegPrecise 3
Regulator type: Transcription factor
Genomes: Marinobacter sp. ELB17 (6 genes); Chromohalobacter salexigens DSM 3043 (7 genes)
Most common sites: ATTATGAATTCATATT, GTTTTGCTTGCAAATA, ATTTTGAATTCTGAAT, ATTATGAATTCAAATT, ATTATGAGTTCATTCT, GAAATGAATTCAAAAT

Regulated gene orthologs, most conserved first:
- tctC (Tricarboxylate transport protein TctC, periplasmic binding subunit): 2 of 2 genomes (MELB17_21610, Csal_3196)
- tctB (Tricarboxylate transport protein TctB, small permease component): 2 of 2 genomes (MELB17_21605, Csal_3197)
- tctA (Tricarboxylate transport membrane protein TctA, large permease component): 2 of 2 genomes (MELB17_21600, Csal_3198)
- Csal_3188 (Enoyl-CoA hydratase (EC 4.2.1.17)): 2 of 2 genomes (MELB17_21595, Csal_3188)
- Csal_3187 (Formyl-CoA transferase/acyl-CoA transferase/carnitine dehydratase): 2 of 2 genomes (MELB17_21590, Csal_3187)
- Csal_3199 (Transcriptional regulator associated with tricarboxylic transport, GntR family): 2 of 2 genomes (MELB17_21620, Csal_3199)

Regulog: Csal_3199 - Oceanospirillales/Alteromonadales
Biological process: Glycolate utilization; Lactate utilization
Regulator family: GntR/Others
